EC 1.1.99.22: glycerol dehydrogenase (acceptor)

Class: Oxidoreductases (EC 1.-.-.-) > Acting on the CH-OH group of donors (EC 1.1.-.-) > With other acceptors (EC 1.1.99.-)
Reaction catalysed:
- glycerol + A = dihydroxyacetone + AH2
Rhea reactions: glycerol + A = dihydroxyacetone + AH2 (RHEA:17493)
Comments:
- Also acts, more slowly, on a number of other polyols including D-sorbitol, D-arabinitol, meso-erythritol, adonitol and propylene glycol.
Cofactors recorded on its proteins: pyrroloquinoline quinone (2)

Swiss-Prot proteins (4 in 2 organisms):
- Gluconobacter oxydans (strain 621H) (Gluconobacter suboxydans): sldA (Q70JN9), sldB (Q70JP0)
- Gluconobacter thailandicus: sldA (Q8KIL1), sldB (Q8L1D5)
